activating transcription factor 7-interacting protein
KEGG ortholog K25802
Symbol: ATF7IP, MCAF

## Functional classification
  KEGG Orthology (KO) > Brite Hierarchies > Protein families: genetic information processing > Chromosome and associated proteins
  Chromosome and associated proteins > Eukaryotic type > Heterochromatin formation proteins > Other heterochromatin formation proteins

## Genes in model organisms
  Homo sapiens (human): ATF7IP, ATF7IP2
  Mus musculus (house mouse): Atf7ip, Atf7ip2
  Drosophila melanogaster (fruit fly): wde
  Rattus norvegicus (rat): Atf7ip, Atf7ip2
  Danio rerio (zebrafish): atf7ip

## References
  Fujita N et al. MCAF mediates MBD1-dependent transcriptional repression. Mol Cell Biol 23:2834-43 (2003) doi:10.1128/MCB.23.8.2834-2843.2003
  Ichimura T et al. Transcriptional repression and heterochromatin formation by MBD1 and MCAF/AM family proteins. J Biol Chem 280:13928-35 (2005) doi:10.1074/jbc.M413654200
